Reaction: H2O + Glycerol 2-phosphate <-> Phosphate + Glycerol (SABIO-RK)
KEGG Reaction: R01043
MetaNetX Reaction: MNXR99852
Rhea Reaction: 13108
MetaCyc Reaction: GLYCEROL-2-PHOSPHATASE-RXN

Bos taurus: inositol-phosphate phosphatase (EC 3.1.3.25), IMPA1 (P20456). Source: Purification and properties of myo-inositol-1-phosphatase from bovine brain (PMID 2845918).
  - H2O + Glycerol 2-phosphate => Glycerol + Phosphate; tissue brain; cofactor Mg2+; rate law Michaelis-Menten; pH 8, 37 °C; Km(Glycerol 2-phosphate) 0.00038 M, concentration(Mg2+) 0.002 M
  - H2O + Glycerol 2-phosphate => Phosphate + Glycerol; tissue brain; inhibited by Li+; cofactor Mg2+; rate law Uncompetitive inhibition; pH 8, 37 °C; Ki(Li+) 0.00308 ± 0.00014 M, concentration(Mg2+) 0.002 M
Escherichia coli: acid phosphatase (EC 3.1.3.2).
  - H2O + Glycerol 2-phosphate => Glycerol + Phosphate; rate law Michaelis-Menten; recombinant; pH 6, 37 °C; concentration(unknown compound) 1.42e-08 M, Km(Glycerol 2-phosphate) 0.000666 M, kcat/Km(Glycerol 2-phosphate) 4300 M^-1 s^-1, kcat 2.9 s^-1
Glycine max: acid phosphatase (EC 3.1.3.2), PAP (Q09131). Source: Binuclear metal centers in plant purple acid phosphatases: Fe-Mn in sweet potato and Fe-Zn in soybean (PMID 10510276).
  - H2O + Glycerol 2-phosphate => Phosphate + Glycerol; tissue seed; cofactor Fe3+, Zn2+; 25 °C; kcat/Km(Glycerol 2-phosphate) 1.7e+06 M^-1 s^-1, kcat 50 ± 2 s^-1, Km(Glycerol 2-phosphate) 3e-05 ± 4e-06 M
Homo sapiens: alkaline phosphatase (EC 3.1.3.1). Source: Partial purification and some properties of human liver alkaline phosphatase (PMID 945751).
  - H2O + Glycerol 2-phosphate => Glycerol + Phosphate; tissue liver; pH 10, 37 °C; Km(Glycerol 2-phosphate) 0.00077 M, specific enz. activity 0.0005867 mol s^-1 g^-1
  - H2O + Glycerol 2-phosphate => Phosphate + Glycerol; tissue liver; pH 8.5, 37 °C; specific enz. activity 0.0001733 mol s^-1 g^-1, Km(Glycerol 2-phosphate) 3.34e-05 M
Homo sapiens: acid phosphatase (EC 3.1.3.2), ACP3 (P15309). Source: Purification and characterization of a new human prostatic acid phosphatase isoenzyme (PMID 6404297).
  - H2O + Glycerol 2-phosphate => Glycerol + Phosphate; tissue prostate fluid; rate law Michaelis-Menten; pH 5.5, 37 °C; Km(Glycerol 2-phosphate) 0.0029 M
  - H2O + Glycerol 2-phosphate => Phosphate + Glycerol; tissue prostate fluid; rate law Michaelis-Menten; pH 5.5, 37 °C; Km(Glycerol 2-phosphate) 0.01 M
Homo sapiens: N-acylneuraminate-9-phosphatase (EC 3.1.3.29), NANP (Q8TBE9). Source: Identification of the sequence encoding N-acetylneuraminate-9-phosphate phosphatase (PMID 16237198).
  - H2O + Glycerol 2-phosphate => Phosphate + Glycerol
  values for wildtype polyHis tagged, pH 7.4, 37.0 °C: kcat/Km(Glycerol 2-phosphate) 8 M^-1 s^-1
Ipomoea batatas: acid phosphatase (EC 3.1.3.2), PAP1 (Q9SE00). Source: Binuclear metal centers in plant purple acid phosphatases: Fe-Mn in sweet potato and Fe-Zn in soybean (PMID 10510276).
  - H2O + Glycerol 2-phosphate => Glycerol + Phosphate; tissue tuber; cofactor Fe3+, Mn2+; 25 °C; kcat 3370 ± 25 s^-1, kcat/Km(Glycerol 2-phosphate) 2.8e+06 M^-1 s^-1, Km(Glycerol 2-phosphate) 0.00049 ± 6e-05 M
Lilium longiflorum: inositol-phosphate phosphatase (EC 3.1.3.25). Source: myo-Inositol-1-Phosphatase from the Pollen of Lilium longiflorum Thunb (PMID 16662572).
  - H2O + Glycerol 2-phosphate => Glycerol + Phosphate; tissue pollen; cofactor Mg2+; pH 8.5, 37 °C; concentration(Mg2+) 0.004 M, concentration(Glycerol 2-phosphate) 0 to 0.0012 M, Km(Glycerol 2-phosphate) 6.1e-05 M
  - H2O + Glycerol 2-phosphate => Glycerol + Phosphate; tissue pollen; inhibited by Glycerate 3-phosphate; cofactor Mg2+; rate law Competitive inhibition; pH 8.5, 37 °C; concentration(Mg2+) 0.004 M, Ki(Glycerate 3-phosphate) 0.011 M, concentration(Glycerol 2-phosphate) 0.0012 M
Phaseolus vulgaris: acid phosphatase (EC 3.1.3.2), P80366. Source: Binuclear metal centers in plant purple acid phosphatases: Fe-Mn in sweet potato and Fe-Zn in soybean (PMID 10510276).
  - H2O + Glycerol 2-phosphate => Glycerol + Phosphate; cofactor Zn2+, Fe3+; kcat/Km(beta-Glycerophosphate) 20 M^-1 s^-1
  - H2O + Glycerol 2-phosphate => Glycerol + Phosphate; cofactor Zn2+, Fe3+; kcat/Km(beta-Glycerophosphate) 500 M^-1 s^-1
Rattus norvegicus: inositol-phosphate phosphatase (EC 3.1.3.25), Impa1 (P97697). Source: Purification and properties of myo-inositol-1-phosphatase from rat brain (PMID 2999094).
  - H2O + Glycerol 2-phosphate => Phosphate + Glycerol; tissue brain; rate law Michaelis-Menten; pH 7.4, 37 °C; Km(Glycerol 2-phosphate) 0.00077 M